Probable tRNA sulfurtransferase (gene THII, UniProt C0M8U4, HMDBP12331); also called Sulfur carrier protein ThiS sulfurtransferase, Thiamine biosynthesis protein ThiI, tRNA 4-thiouridine synthase

Organism: Streptococcus equi subsp. equi 4047
EC: 2.8.1.4
Specific function: Catalyzes the ATP-dependent transfer of a sulfur to tRNA to produce 4-thiouridine in position 8 of tRNAs, which functions as a near-UV photosensor. Also catalyzes the transfer of sulfur to the sulfur carrier protein ThiS, forming ThiS-thiocarboxylate. This is a step in the synthesis of thiazole, in the thiamine biosynthesis pathway. The sulfur is donated as persulfide by IscS.
Domains: ThiI (PF02568), THUMP (PF02926)

Associated metabolites:
4-Thiouridine

Pathways:
Biosynthesis of cofactors (map01240); Sulfur relay system (map04122); thiamine diphosphate biosynthesis; Thiamine metabolism (map00730)

Gene Ontology:
Biological process: tRNA thio-modification; thiamine diphosphate biosynthetic process; thiamine biosynthetic process
Cellular component: cytoplasm
Molecular function: sulfurtransferase activity; tRNA adenylyltransferase activity; tRNA binding; ATP binding

References:
PMID 19325880